Riboflavin metabolism

Organism: Neospora caninum Liverpool
Source: Library of Apicomplexan Metabolic Pathways (LAMP)

Riboflavin, also known as vitamin B2 is an important component of the cofactors FAD and FMN. These cofactors form part of flavoproteins and essential for many metabolic pathways including fatty acid metabolism, citrate cycle and electron transport chain. FAD is a crucial electron acceptor in addition to NAD+ and NADP+ in these pathways. The apicomplexans Plasmodium falciparum, Toxoplasma gondii and Neospora caninum do not possess the metabolic ability to synthesise riboflavin de novo and therefore the enzymes involved in synthesis of riboflavin from GTP and ribulose 5-phosphate are absent in both genomes. These species salvage riboflavin from host and generate FMN and FAD de novo as these possess the enzymes riboflavin kinase and FAD synthase. Although depletion of riboflavin in growth medium has not resulted in any inhibition of growth of P. falciparum parasites cultured with erythrocytes, the in vivo studies showed the association of riboflavin deficiency with adverse effects in parasite growth. It may suggest that the stores of riboflavin in erythrocytes is sufficient to supplement the parasites [1]. A clinical study of malaria-infected children with riboflavin deficiency pointed out that the parasite count is lower in these children compared to children with riboflavin in normal range, although the riboflavin-deficient children recovered slower [2]. In contrast, a recent study by Akompong et al demonstrated that the treatment of infected erythrocyte cells with riboflavin for 24 hours resulting in reduction in parasite levels of oxidised haemoglobin by 55%, hemozoin by 50% and size of food vacuole by 47%. In addition, treating for 48 hours has resulted in further reduction in food vacuole size and inhibition of asexual Plasmodium growth [3]. This may suggest the toxicity of higher concentrations of flavins in P. falciparum and further studies need to be conducted in order to understand the role of riboflavin in apicomplexan metabolism and growth. The transporters which are involved in the transport of riboflavin through parasite membranes are not yet identified in both P. falciparum and Coccidia genomes.

Sources and fates of metabolites:
- substrate Riboflavin, from Host
- product FMN/FAD, used in Many metabolic pathways

Enzymes:
- Riboflavin kinase; EC Number: 2.7.1.26; Gene id: NCLIV_059550
- FAD synthetase; EC Number: 2.7.7.2; Gene id: NCLIV_051520
- Acid phosphatase; EC Number: 3.1.3.2; Gene id: NCLIV_005880
- Acid phosphatase; EC Number: 3.1.3.2; Gene id: NCLIV_019880
